EC 2.7.1.143: diphosphate-purine nucleoside kinase (BRENDA)
Reaction: diphosphate + a purine nucleoside = phosphate + a purine mononucleotide
Class: Transferases > Transferring phosphorus-containing groups > Phosphotransferases with an alcohol group as acceptor
Synonyms: kinase, purine nucleoside (phosphorylating), PNK, PPi-dependent nucleoside kinase, purine nucleoside kinase, pyrophosphate-purine nucleoside phosphotransferase

Protein:
- Acholeplasma laidlawii, Acholeplasma laidlawii B-PG9, Anaeroplasma intermedium, no activity in Acholeplasma florum, no activity in Mycoplasma arginini, no activity in Mycoplasma bovigenitalium, no activity in Mycoplasma gallisepticum, no activity in Mycoplasma genitalium, no activity in Mycoplasma hyopneumoniae, no activity in Mycoplasma pneumoniae, no activity in Spiroplasma floricola, no activity in Ureaplasma urealyticum, Spiroplasma citri, Acholeplasma granularum, Haploplasma axanthum, Trichomonas vaginalis, Trichomonas vaginalis 3001 [Tyron 1984, McElwain 1988, Tyron 1985, Munagala 2003]
- 4 of 8 strains have this enzyme activity; Mycoplasma hominis [McElwain 1988]

Natural substrates and products:
- adenine is the precursor of the entire purine nucleotide pool in Trichomonas vaginalis, the enzyme is involved in replenishing of the purine pool in the organism, probable purine salvage pathway, overview; Trichomonas vaginalis, Trichomonas vaginalis 3001 [Munagala 2003]
- diphosphate + adenosine -> monophosphate + AMP (enzyme is involved in salvage and interconversion of 5'-monophosphates); Acholeplasma laidlawii, Acholeplasma laidlawii B-PG9 [Tyron 1984]
- diphosphate + adenosine -> phosphate + AMP; Trichomonas vaginalis, Trichomonas vaginalis 3001 [Munagala 2003]
- diphosphate + guanosine -> phosphate + GMP; Trichomonas vaginalis, Trichomonas vaginalis 3001 [Munagala 2003]
- diphosphate + inosine -> phosphate + IMP; Trichomonas vaginalis [Munagala 2003]

Substrates and products:
- diphosphate + adenosine -> monophosphate + AMP; Mycoplasma hominis, Anaeroplasma intermedium, Spiroplasma citri [McElwain 1988]
- diphosphate + adenosine -> monophosphate + AMP (ATP can not substitute for diphosphate); Acholeplasma laidlawii, Acholeplasma laidlawii B-PG9, Haploplasma axanthum, Acholeplasma granularum [Tyron 1984, Tyron 1985]
- diphosphate + guanosine -> monophosphate + GMP (ATP can not substitute for diphosphate); Acholeplasma laidlawii, Acholeplasma laidlawii B-PG9, Haploplasma axanthum [Tyron 1984, Tyron 1985]
- diphosphate + inosine -> monophosphate + IMP (ATP can not substitute for diphosphate); Acholeplasma laidlawii, Acholeplasma laidlawii B-PG9 [Tyron 1984]

Inhibitors (-):
- Formycin A (IC50 is 0.00027 mM, inhibits growth of Trichomonas vaginalis, addition of adenine prevents growth inhibition, but not the addition of guanine and hypoxanthine); Trichomonas vaginalis [Munagala 2003]

IC50:
- 0.00027 mM for Formycin A (IC50 is 0.00027 mM, inhibits growth of Trichomonas vaginalis, addition of adenine prevents growth inhibition, but not the addition of guanine and hypoxanthine); Trichomonas vaginalis [Munagala 2003]

kcat/KM:
- 0.04 mM-1 s-1 for mizoribine; Burkholderia thailandensis [Ota 2008]
- 0.08 mM-1 s-1 for ribavirin; Burkholderia thailandensis [Ota 2008]
- 0.24 mM-1 s-1 for guanosine; Burkholderia thailandensis [Ota 2008]
- 0.28 mM-1 s-1 for uridine; Burkholderia thailandensis [Ota 2008]
- 0.84 mM-1 s-1 for 2-deoxy-adenosine; Burkholderia thailandensis [Ota 2008]
- 16 mM-1 s-1 for ATP; Burkholderia thailandensis [Ota 2008]
- 6.05 mM-1 s-1 for adenosine; Burkholderia thailandensis [Ota 2008]
- 80 mM-1 s-1 for Inosine (inosine is the most effective phosphoryl acceptor, with the highest kcat /Km value being achieved when ATP served as the phosphoryl donor); Burkholderia thailandensis [Ota 2008]

Localisation:
- cytoplasm; Trichomonas vaginalis [Munagala 2003]

Source tissue:
- the organism can grow on adenine, but not on guanine or hypoxanthine added to the culture medium; Trichomonas vaginalis [Munagala 2003]
- trophozoite; Trichomonas vaginalis [Munagala 2003]

pH optimum:
- 7.2 (assay at); Trichomonas vaginalis [Munagala 2003]

Temperature optimum:
- 37 °C (assay at); Trichomonas vaginalis [Munagala 2003]

Purification:
- partially by ATP affinity chromatography; Trichomonas vaginalis [Munagala 2003]

Names used:
- PNK; Trichomonas vaginalis [Munagala 2003]
- purine nucleoside kinase; Trichomonas vaginalis [Munagala 2003]

References:
[Tyron 1984] Tyron, V.V.; Pollack, D. Purine metabolism in acholeplasma laidlawii B: novel PPi-dependent nucleoside kinase activity (1984), J. Bacteriol., 159, 265-270.
[McElwain 1988] McElwain, M.C.; Chandler, D.K.F.; Barile, M.F.; Young, T.F.; Tyron, V.V.; Davis, J.W.; Petzel, J.P.; Chang, C.J.; Williams, M.V.; Pollack, J.D. Purine and pyrimidine metabolism in mollicutes species (1988), Int. J. Syst. Bacteriol., 38, 417-423.
[Tyron 1985] Tyron, V.V.; Pollack, J.D. Distinction in mollicutes purine metabolism: pyrophosphate-dependent nucleoside kinase and dependence on guanylate salvage (1985), Int. J. Syst. Bacteriol., 35, 497-501.
[Munagala 2003] Munagala, N.R.; Wang, C.C. Adenosine is the primary precursor of all purine nucleotides in Trichomonas vaginalis (2003), Mol. Biochem. Parasitol., 127, 143-149.
[Ota 2008] Ota, H.; Sakasegawa, S.; Yasuda, Y.; Imamura, S.; Tamura, T. A novel nucleoside kinase from Burkholderia thailandensis: a member of the phosphofructokinase B-type family of enzymes (2008), FEBS J., 275, 5865-5872.